HSP90AA5P (Homo sapiens): relations recorded in Comparative Toxicogenomics Database
This database curates links between chemicals and genes. Its gene-to-gene pairs are inferred by rule, often only because both genes are linked to the same chemical, so the cited papers may not show a direct effect.

HSP90AA5P is affected by FR900359 [PMID 37730182]; bisphenol A [PMID 27156127]; silver(1+) nitrate [PMID 22831968].
HSP90AA5P is in a complex with ESR1.